Candidate Homo sapiens genes, from OCR of the figure and alias matching: IRS1, MYC, OSM, TNC, TH

Caption: PI3K-AKT Signaling Pathway. A. Schematic diagram of key factors in the PI3K-AKT signalling pathway. B. Cluster analysis was performed on the genes enriched in the PI3K-AKT signalling pathway. The red box indicates upregulated, and the green box indicates downregulated genes.
Paper: Generation of VEGF knock-in Cashmere goat via the CRISPR/Cas9 system. Xiao Hu, et al. Int J Biol Sci. 2021;17(4):1026-1040. PMC8040296, Figure 7
Pathway figure: PI3K-AKT Signaling Pathway
